Quinone oxidoreductase PIG3 (gene TP53I3, UniProt Q53FA7, HMDBP11008, locus 2p23.3); also called Tumor protein p53-inducible protein 3, p53-induced gene 3 protein

Organism: Homo sapiens
Type: enzyme
EC: 1.6.5.5
General function: Involved in zinc ion binding
Specific function: May be involved in the generation of reactive oxygen species (ROS). Has low NADPH-dependent naphtoquinone reductase activity, with a preference for 1,2-naphtoquinone over 1,4- naphtoquinone. Has low NADPH-dependent diamine reductase activity (in vitro)
Domains: ADH_zinc_N (PF00107), ADH_N (PF08240)

Associated metabolites:
Propyl alcohol; 1-Butanol; Isobutanol; 1-Pentanol; 1-Hexanol; Isopropyl alcohol

Gene Ontology:
Function: oxidoreductase activity; zinc ion binding; transition metal ion binding; ion binding; catalytic activity; binding; metal ion binding; cation binding
Process: oxidation reduction; metabolic process

References:
PMID 15815621, PMID 15489334, PMID 19608861, PMID 9305847, PMID 17224074, PMID 15067011, PMID 19349281